Organism: Mycobacterium tuberculosis H37Rv
Source: CoryneRegNet 7

Activated targets (28):
- Rv0569, hypothetical protein: site CCGACGAAGAC, experimental (Minch et al. 2015), PMID 25581030
Operon starting at Rv0569
  - nrdZ (Rv0570), vitamin B12-dependent ribonucleoside-diphosphate reductase: site GAATGTCCTCAACGG and GAATGTCCTCAACGG, experimental (Minch et al. 2015), PMID 25581030
- Rv1734c, hypothetical protein: experimental (Minch et al. 2015), PMID 25581030
- ctpF (Rv1997), cation transporter ATPase F: experimental (Minch et al. 2015), PMID 25581030
- Rv2005c, universal stress protein: site CACGTTGTCGAGGCCGA, experimental (Minch et al. 2015), PMID 25581030
- Rv2629, hypothetical protein: site GGCCCAAGTGCCCTAAGGTGA, experimental (Minch et al. 2015), PMID 25581030
- Rv3127, hypothetical protein: site ATGTCCACAACGTTGAC, experimental (Minch et al. 2015), PMID 25581030
Operon starting at Rv3132c
  - Rv3134c, universal stress protein: experimental (Minch et al. 2015), PMID 25581030
- fadA5 (Rv3546), acetyl-CoA acetyltransferase FadA: experimental (Minch et al. 2015), PMID 25581030
- Rv0079, hypothetical protein: experimental (Minch et al. 2015), PMID 25581030
- Rv0571c, hypothetical protein: site TCGTCGATGACGG, experimental (Minch et al. 2015), PMID 25581030
- Rv0572c, hypothetical protein: site TCGTCGATGACGG, experimental (Minch et al. 2015), PMID 25581030
- Rv1129c, transcriptional regulator: site GAAAACGTCCTCGAA, experimental (Minch et al. 2015), PMID 25581030
- prpD (Rv1130), 2-methylcitrate dehydratase: site GAAAACGTCCTCGAA, experimental (Minch et al. 2015), PMID 25581030
- Rv1738, hypothetical protein: site CACGATCTTCGCCGTCGGC and CACGATCTTCGCCGTCGGC, experimental (Minch et al. 2015), PMID 25581030
- Rv1996, universal stress protein: site AGTCCTCGATGAAG, experimental (Minch et al. 2015), PMID 25581030
- otsB1 (Rv2006), trehalose-6-phosphate phosphatase OtsB: site CACGTTGTCGAGGCCGA and CACGTTGTCGAGGCCGA, experimental (Minch et al. 2015), PMID 25581030
- fdxA (Rv2007c), ferredoxin: site GACGGTCCGCGACGTCGGA, experimental (Minch et al. 2015), PMID 25581030
Operon starting at Rv2028c
  - hspX (Rv2031c), alpha-crystallin: site AGTCCACGACGATGAC, experimental (Minch et al. 2015), PMID 25581030
- acg (Rv2032), NAD(P)H nitroreductase: site GGTCAATGGTCCCCAAGTGG, experimental (Minch et al. 2015), PMID 25581030
- cut2 (Rv2301), cutinase: site GGTGAAGGTCCACCA, experimental (Minch et al. 2015), PMID 25581030
- TB31.7 (Rv2623), universal stress protein: site ACGGCTGTCAA, experimental (Minch et al. 2015), PMID 25581030
- hrp1 (Rv2626c), hypoxic response protein: site GTCCTCGCCGTAGG, experimental (Minch et al. 2015), PMID 25581030
- Rv2628, hypothetical protein: site GGCCCAAGTGCCCTAAGGTGA and GGCCCAAGTGCCCTAAGGTGA, experimental (Minch et al. 2015), PMID 25581030
- PPE49 (Rv3125c), PPE family protein PPE49: site ATGTCCACAACGTTGAC, experimental (Minch et al. 2015), PMID 25581030
- Rv3126c, hypothetical protein: site ATGTCCACAACGTTGAC and ATGTCCACAACGTTGAC, experimental (Minch et al. 2015), PMID 25581030
- tgs1 (Rv3130c), diacyglycerol O-acyltransferase: experimental (Minch et al. 2015), PMID 25581030
- Rv3131, NAD(P)H nitroreductase: site GTCCCTCTCGCCGACGTCG, experimental (Minch et al. 2015), PMID 25581030

Repressed targets (8):
- ldtA (Rv0116c), L,D-transpeptidase LdtA: site ACGGTTCCCAC, experimental (Minch et al. 2015), PMID 25581030
- mazF1 (Rv0456A), toxin MazF1: site ACAAGGTCGCCCAAGA, experimental (Minch et al. 2015), PMID 25581030
- Rv1036c: experimental (Minch et al. 2015), PMID 25581030
- Rv2307A, hypothetical protein: experimental (Minch et al. 2015), PMID 25581030
- Rv2336, hypothetical protein: site GCCAAGGTCCTCG, experimental (Minch et al. 2015), PMID 25581030
Operon starting at Rv2417c
  - nadD (Rv2421c), nicotinate-nucleotide adenylyltransferase: site ATGCTCTCGAAGTCGGA, experimental (Minch et al. 2015), PMID 25581030
- Rv2709, transmembrane protein: site GAAAGCTCTCGAAGCCGG and GAAAGCTCTCGAAGCCGG and GAAAGCTCTCGAAGCCGG and GAAAGCTCTCGAAGCCGG, experimental (Minch et al. 2015), PMID 25581030
- Rv0011c, cell division protein CrgA: experimental (Minch et al. 2015), PMID 25581030

Regulon: devR regulon
Regulator gene: Rv3133c, two component transcriptional regulator DevR
